tyms (ZFIN:ZDB-GENE-040426-59)
GO-CAM causal activity model. Organism: Danio rerio.

Annotated activities:
- tyms has 5,10-methylenetetrahydrofolate-dependent methyltransferase activity [direct assay: PMID 16751599]
- tyms acts causally upstream of or within dTMP biosynthetic process [direct assay: PMID 16751599]
- tyms acts causally upstream of or within retina development in camera-type eye [mutant phenotype: PMID 15716491]
- tyms acts causally upstream of or within eye development [mutant phenotype: PMID 25294789]
- tyms has thymidylate synthase activity [direct assay: PMID 16751599]